# Gabexate
KEGG drug group DG01400

Class:
- Blood modifier agent
- DG01950  Antithrombotic agent

Members:
- D08004  Gabexate (INN)
- D01672  Gabexate mesilate (JP19)  <JP>
